Curated chemical-gene interactions, Comparative Toxicogenomics Database
Organism: Caenorhabditis elegans

The compound results in increased expression of mRNA:
- ace-2, sod-4 (PMID 30336192)

The compound results in decreased activity of promoter:
- cep-1, cyp-35A2 (PMID 22037694)

The compound results in decreased expression of protein:
- daf-16, sod-3 (PMID 22561170)

Interactions in context:
- [the compound co-treated with Methylmercury Compounds] results in increased expression of ACE-2 mRNA (PMID 30336192)
- BLI-3 protein affects the reaction [Dopamine affects the susceptibility to the compound] (PMID 20865164)
- [CAT-1 protein affects the secretion of Dopamine] which affects the susceptibility to the compound (PMID 20865164)
- CAT-1 protein affects the susceptibility to the compound (PMID 20865164)
- [the compound co-treated with Methylmercury Compounds] results in increased expression of CAT-1 mRNA (PMID 30336192)
- [the compound co-treated with Methylmercury Compounds] results in increased expression of CTL-3 mRNA (PMID 30336192)
- Deuterium deficiency inhibits the reaction [the compound results in decreased expression of DAF-16 protein] (PMID 22561170)
- [DAT-1 protein results in increased transport of Dopamine] which affects the susceptibility to the compound (PMID 20865164)
- DJR-1.1 mutant form results in increased transport of and results in increased abundance of the compound (PMID 24452053)
- [[DOP-1 protein co-treated with DOP-2 protein co-treated with DOP-3 protein] affects the abundance of Dopamine] which affects the susceptibility to the compound (PMID 20865164)
- [DOP-1 protein co-treated with DOP-2 protein co-treated with DOP-3 protein] affects the susceptibility to the compound (PMID 20865164)
- SKN-1 protein affects the reaction [the compound results in increased expression of GST-1 protein] (PMID 23721876)
- PDR-1 mutant form results in increased transport of and results in increased abundance of the compound (PMID 24452053)
- SKN-1 protein results in decreased susceptibility to the compound (PMID 20865164)
- Deuterium deficiency inhibits the reaction [the compound results in decreased expression of SOD-3 protein] (PMID 22561170)
- [the compound co-treated with Methylmercury Compounds] results in increased expression of SOD-3 mRNA (PMID 30336192)
- [the compound co-treated with Methylmercury Compounds] results in increased expression of SOD-4 mRNA (PMID 30336192)

Effects on cell and tissue processes:
- [the compound co-treated with Methylmercury Compounds] results in decreased locomotion (PMID 30336192)
- the compound results in decreased locomotion (PMID 30336192)
- [the compound co-treated with Methylmercury Compounds] results in increased negative regulation of brood size (PMID 30336192)
- the compound results in decreased nematode larval development (PMID 30336192)
- [Methylmercury Compounds co-treated with the compound] results in decreased nematode larval development (PMID 30336192)
- [Methylmercury Compounds co-treated with the compound] results in decreased pharyngeal pumping (PMID 30336192)

Compound: Manganese (MeSH D008345)
